# TetR/AcrR family transcriptional regulator, regulator of autoinduction and epiphytic fitness
KEGG ortholog K19736
Symbol: aefR

Functional classification:
* KEGG Orthology (KO) > Brite Hierarchies > Protein families: genetic information processing > Transcription factors
* Transcription factors > Prokaryotic type > Helix-turn-helix > TetR/AcrR family

Cross-references:
* COG: COG1309

References:
* Quinones B et al. Regulation of AHL production and its contribution to epiphytic fitness in Pseudomonas syringae. Mol Plant Microbe Interact 17:521-31 (2004) doi:10.1094/MPMI.2004.17.5.521
